Pathway: tRNA-queuosine biosynthesis
Organism: Sinorhizobium medicae (strain WSM419) (Ensifer medicae)

Class: tRNA modification

Member: S-adenosylmethionine:tRNA ribosyltransferase-isomerase, gene queA (Smed_1267), UniProt A6U8Y7, EC 2.4.99.17
  7-aminomethyl-7-carbaguanosine(34) in tRNA + S-adenosyl-L-methionine = epoxyqueuosine(34) in tRNA + adenine + L-methionine + 2 H(+) [RHEA:32155]
  Location: Cytoplasm
  Function: Transfers and isomerizes the ribose moiety from AdoMet to the 7-aminomethyl group of 7-deazaguanine (preQ1-tRNA) to give epoxyqueuosine (oQ-tRNA).
  Evidence for the pathway: by sequence model
Member: NADPH-dependent 7-cyano-7-deazaguanine reductase, gene queF (Smed_2293), UniProt A6UBU5, EC 1.7.1.13
  7-aminomethyl-7-carbaguanine + 2 NADP(+) = 7-cyano-7-carbaguanine + 2 NADPH + 3 H(+) [RHEA:13409]
  Location: Cytoplasm
  Evidence for the pathway: by sequence model
